# nanR regulon

Organism: Corynebacterium glutamicum ATCC 13032
Source: Abasy Atlas

Repressed targets (12):
- cg1756, sialidase: strong evidence
- nanE (cg2933), N-acetylmannosamine-6-phosphate 2-epimerase: strong evidence
- cg2937, ABC-type dipeptide/oligopeptide/nickel transport system, component: strong evidence
- cg2935, hypothetical protein: strong evidence
- cg2932, ROK family transcriptional regulator: strong evidence
- cg2938: strong evidence
- cg2931, N-acetylneuraminate lyase: strong evidence
- nagB (cg2928), N-acetylglucosamine-6-phosphate isomerase: strong evidence
- nanR (cg2936), GntR family transcriptional regulator: strong evidence
- cg2929, N-acetylglucosamine-6-phosphate deacetylase: strong evidence
- siaI (cg2940), ABC transporter ATPase: strong evidence
- cg2939: strong evidence

Regulator gene: cg2936
